Possible Homo sapiens genes, matched automatically to the figure's text: TAP1, TAP2, CEACAM1, MTOR, STAT3, TRIB3, TCF4, CTNNB1, CHMP2A, HK2, SOX9, CCL5, CCL2, CD47, SIRPA, CSF1

Caption: Immunologic properties of cancer stem cells (CSCs). CSCs escape immune surveillance by altering immunomodulatory molecules. CSCs avoid recognition by immune cells by downregulating MHC class I (MHC-I) molecules and antigen processing machinery (APM) molecule [antigen processing 1/2 (TAP1/2)]. CSCs evade NK-mediated killing by decreasing the expression of and shedding activating NK ligands (ULBP1-6, MICA/B, Nkp30L, and Nkp44L) and increasing inhibitory NK ligands (KIR2DL1-5 and KIR3D1-3), and carcinoembryonic antigen-related cell adhesion molecule 1 (CEACAM1). High levels of MICA/B are secreted through membrane vesicles facilitated by increased levels of charged multivesicular body protein (CHMP2A) in CSCs. CSCs also express high levels of immune checkpoints, such as programmed death-ligand 1 (PD-L1), which interact with corresponding receptors on immune cells and thereby impede the activation and proliferation of immune cells. The expression and stability of PD-L1 is regulated by multiple signaling pathways, including Notch, mTOR, phosphoinositide 3-kinase (PI3K)/AKT, signal transducer, and activator of transcription-3 (STAT3), as well as interleukin and interferon-γ (IFN-γ). IFN-γ is released by CSCs or other immune cells. Interleukin-8 (IL-8) can be secreted by CSCs and tumor-associated macrophages (TAMs). IL-8 induces phosphorylation and nuclear translocation of hexokinase 2 (HK2) by AKT. Phosphorylated HK2 and hypoxia-inducible factor-1 alpha (HIF-1α) promote the transcription of CD274 by binding the promoter. PD-L1 also binds to Frizzled 6 to activate β-catenin signaling and further upregulates PD-L1. IL-8 enhances O-GlcNAcylation by upregulating glucose uptake transporter 3 (GLUT3) and glutamine fructose-6-phosphate aminotransferase (GFAT), which contribute to stemness in CSCs. Moreover, CSCs secrete cytokines, chemokines, and triphosphate RNAs to recruit immunosuppressive immune cells. Sox9/C-C motif chemokine ligand 1 (CCL1) axis recruits neutrophils through PI3K/AT and ERK1/2 signaling. CSCs release triphosphate RNAs to recruit neutrophils. Additionally, CSCs secrete CCL2/5, IL-13, and CSF1 to recruit inhibitory Tregs and TAMs. TAMs release milk-fat globule-epidermal growth factor-VIII (MFG-E) and IL-6 to maintain the stemness of CSCs. Moreover, the increasing CD47 in CSCs interacts with signal regulatory protein alpha (SIRPα) to exert a “don’t eat me” signal. SIRγ is highly expressed in CSCs to provoke a “don’t eat me” signal
Paper: Cancer stem cells: a target for overcoming therapeutic resistance and relapse. Shuo Zhang, et al. Cancer Biol Med. 2023 Dec 15;20(12). PMC10845928, F1
Pathway figure: Immunologic properties of cancer stem cells (CSCs)
